Reaction: O-phosphoviomycin (MNXM1108260) + H(+) (MNXM1) + ADP (MNXM40333) = ATP (MNXM3) + viomycin (MNXM737072)
Mass and charge balanced.
Compounds:
- O-phosphoviomycin (MNXM1108260; chebi:60080), C25H45N13O13P, charge 1, SMILES NC(=O)N/C=C1\NC(=O)[C@H](CO)NC(=O)[C@H](COP(=O)([O-])[O-])NC(=O)[C@@H](NC(=O)C[C@@H]([NH3+])CCC[NH3+])CNC(=O)[C@H]([C@H]2C[C@H](O)NC(=[NH2+])N2)NC1=O
- H(+) (MNXM1; mnx:PROTON), H, charge 1, SMILES [H+]
- ADP (MNXM40333; chebi:456216), C10H12N5O10P2, charge -3, SMILES NC1=NC=NC2=C1N=CN2[C@@H]1O[C@H](COP(=O)([O-])OP(=O)([O-])[O-])[C@@H](O)[C@H]1O
- ATP (MNXM3; chebi:30616), C10H12N5O13P3, charge -4, SMILES NC1=NC=NC2=C1N=CN2[C@@H]1O[C@H](COP(=O)([O-])OP(=O)([O-])OP(=O)([O-])[O-])[C@@H](O)[C@H]1O
- viomycin (MNXM737072; chebi:60081), C25H46N13O10, charge 3, SMILES NC(=O)N/C=C1\NC(=O)[C@H](CO)NC(=O)[C@H](CO)NC(=O)[C@@H](NC(=O)C[C@@H]([NH3+])CCC[NH3+])CNC(=O)[C@H]([C@H]2C[C@H](O)NC(=[NH2+])N2)NC1=O

The same reaction in each source database:
- KEGG: ATP + Viomycin <=> ADP + O-Phosphoviomycin
- MetaCyc: viomycin + ATP => H+ + O-phosphoviomycin + ADP
- Rhea: viomycin + ATP = O-phosphoviomycin + ADP + H(+)
- ModelSEED: ATP + Viomycin = ADP + O-Phosphoviomycin

Names: ATP:viomycin O-phosphotransferase; R03607; capreomycin phosphotransferase; viomycin kinase; viomycin phosphotransferase
EC numbers: 2.7.1.103 (viomycin kinase)
Source identifiers: KEGG R03607, MetaCyc VIOMYCIN-KINASE-RXN, Rhea 20509, ModelSEED rxn02576
MetaNetX MNXR192142
